ICI 118551
organism not stated, Comparative Toxicogenomics Database, MeSH C026777

ICI 118551 results in decreased activity of protein:
- ADRB2 (PMID 14732211)

Interactions in context:
- ICI 118551 binds to and results in decreased activity of ADRB2 protein (PMID 10577992, 11804996, 12732361)
- [ICI 118551 binds to and results in decreased activity of ADRB2 protein] affects the reaction [[BRL 37344 binds to and results in increased activity of ADRB3 protein] which results in decreased activity of OXT protein] (PMID 17632099)
- [ICI 118551 binds to and results in decreased activity of ADRB2 protein] affects the reaction [[Ritodrine binds to and results in increased activity of ADRB2 protein] which results in decreased activity of OXT protein] (PMID 17632099)
- ICI 118551 inhibits the reaction [[ICI 118551 binds to and results in increased activity of ADRB2 protein] which results in increased abundance of Cyclic AMP] (PMID 17718540)

Effects on cell and tissue processes:
- ICI 118551 inhibits the reaction [Octopamine results in increased lipid catabolic process], in Adipocytes, White (PMID 10344530)
